EC 1.14.19.1: stearoyl-CoA 9-desaturase (BRENDA) (part 3 of 17)
Reaction: stearoyl-CoA + 2 ferrocytochrome b5 + O2 + 2 H+ = oleoyl-CoA + 2 ferricytochrome b5 + 2 H2O

Substrates and products:
- 12-19 carbon fatty acyl chains undergo 9,10 desaturation. Dephospho-, deamino- and (1-N6-etheno)-CoA analogs of stearoyl-CoA are poorer substrates than stearoyl-CoA; Rattus norvegicus, Rattus norvegicus Long-Evans [Strittmatter 1978]
- SCD2 and SCD3 preferentially utilize palmitoyl-CoA; Mus musculus [Miyazaki 2001]
- enzyme activity measured by conversion of 14C-stearic acid to 14C-oleic acid, reverse-phase HPLC; Homo sapiens [Scaglia 2005a]
- fatty acid binding proteins my regulate the accessibility of fatty acids in the desaturation reaction to the active site; Gallus gallus [Awad 2004a]
- glycerolipid such as phosphatidylcholine is involved as an intermediate substrate; Picea glauca [Marillia 2002]
- not acyl-CoA as substrate but phospholipid; Psychrobacter urativorans [Foot 1983]
- preference for 18-carbon versus 16-carbon chain length fatty acids; Arabidopsis sp. [Kachroo 2001]
- specific for C14-C19 fatty acyl-CoA substrates; Rattus norvegicus [Jeffcoat 1977a]
- stearic and palmitic acids are no substrates; Sus scrofa [Ghesquier 1983]
- temperature-dependent chain length change is not mediated by a temperature-dependent change in desaturase substrate specificity; Psychrobacter urativorans [Russell 1978]
- the enzyme also produces cis-9, trans-11 conjugated linoleic acid and palmitoleoyl-CoA; Bos taurus [Lengi 2007]
- the enzyme reacts with oxidoreductase Rv3230c to produce oleic acid; Mycobacterium tuberculosis, Mycobacterium tuberculosis H37Rv [Chang 2008]
- wild-type isozyme SCD3 is an exclusive 16:0 desaturase, while SCD3 enzyme mutant I112A/E113L is also active with stearoyl-CoA; Mus musculus [Bai 2015]
- 18-fluoro-10-thiaoctadecanoyl-[acyl-carrier protein] + O2 + ferredoxin -> ?; Ricinus communis [Tremblay 2010]
- ammonium stearate + NADH + O2 -> ?; Rattus norvegicus [Scott 1979]
- heptadecanoate + AH2 + O2 -> ? (low activity); Rattus norvegicus [Jeffcoat 1977b]
- myristic acid + NADH + O2 + ATP + CoA -> myristoleic acid + NAD+ + H2O + ? (reaction in presence of fatty acid-binding proteins with mixing at speeds between 250 and 500 rpm); Gallus gallus [Awad 2004a]
- myristoyl-CoA + AH2 + O2 -> ?; Rattus norvegicus, Psychrobacter urativorans [Jeffcoat 1977a, Russell 1978]
- myristoyl-CoA + AH2 + O2 -> ? (59% activity of the rate with stearoyl-CoA); Gallus gallus [Joshi 1981]
- myristoyl-CoA + NADH + O2 -> ? (59% activity of stearoyl-CoA); Gallus gallus [Prasad 1979]
- myristoyl-CoA + NADH + O2 -> myristoleoyl-CoA + NAD+ + H2O; Gallus gallus [Awad 2004b]
- N-hydroxy-benzenecarboximidamide + NADH + H+ + O2 -> benzamidine + NAD+ + H2O; Rattus norvegicus, Sus scrofa [Reh 2008]
- nonadecanoate + AH2 + O2 -> ? (low activity); Rattus norvegicus [Jeffcoat 1977b]
- nonadecanoyl-CoA + NADH + O2 -> ?; Rattus norvegicus [Jeffcoat 1977a]
- palmitic acid + AH2 + O2 -> palmitoleic acid + A + H2O; Mortierella alpina, Mortierella alpina CBS 528.72 / ATCC 32222, Picea glauca [MacKenzie 2002, Marillia 2002]
- palmitic acid + reduced acceptor + O2 -> palmitoleic acid + acceptor + H2O; Pseudoalteromonas sp., Pseudoalteromonas sp. MLY15 [Li 2009c]
- palmitic acid + reduced acceptor + O2 -> palmitoleic acid + acceptor + H2O (isozyme Sls-FL2, preferred substrate; product: Z-isomer, both isozymes); Spodoptera littoralis [Rodriguez 2004]
- palmitic acid + reduced acceptor + O2 -> palmitoleic acid + acceptor + H2O (preferred substrate); Mus musculus [Miyazaki 2003]
- palmitoyl-CoA + AH2 + O2 -> palmitoleoyl-CoA + A; Psychrobacter urativorans, Cyprinus carpio, Cyprinus carpio L. [Russell 1978, Trueman 2000]
- palmitoyl-CoA + AH2 + O2 -> palmitoleoyl-CoA + A (62% activity of the rate with stearoyl-CoA); Gallus gallus [Joshi 1981]
- palmitoyl-CoA + ferrocytochrome b5 + O2 + 2 H+ -> palmitoleoyl-CoA + ferricytochrome b5 + 2 H2O; Homo sapiens [Yee 2008]
- palmitoyl-CoA + ferrocytochrome b5 + O2 -> palmitoleoyl-CoA + ferricytochrome b5 + H2O; Mus musculus [Paton 2009]
- palmitoyl-CoA + NAD(P)H + O2 -> palmitoleate + NAD(P)+ + H2O; Bos taurus [McDonald 1973]
- palmitoyl-CoA + NADH + H+ + O2 -> palmitoleoyl-CoA + NAD+ + H2O; Mus musculus [Flowers 2009]
- palmitoyl-CoA + NADH + H+ + O2 -> palmitoleoyl-CoA + NAD+ + H2O (13% conversion); Homo sapiens [Dillon 2008]
- palmitoyl-CoA + NADH + H+ + O2 -> palmitoleoyl-CoA + NAD+ + H2O (main substrate); Homo sapiens [Lausada 2009]
- palmitoyl-CoA + NADH + O2 -> palmitoleoyl-CoA + NAD+ + H2O; Rattus norvegicus, Sus scrofa, Mus musculus, Gallus gallus, Bos taurus [Jeffcoat 1977a, Prasad 1979, Ghesquier 1983, Miyazaki 2001, Awad 2004b, Archibeque 2005]
- palmitoyl-CoA + NADH + O2 -> palmitoleoyl-CoA + NAD+ + H2O (62% activity of stearoyl-CoA); Gallus gallus [Prasad 1979]
- palmitoyl-CoA + NADH + O2 -> palmitoleoyl-CoA + NAD+ + H2O (SCD activity of microsomal fraction); Bos taurus [Archibeque 2005]
- palmitoyl-CoA + NADH + O2 -> palmitoleoyl-CoA + NAD+ + H2O (slight activity); Lentinula edodes [Sakai 2003]
- palmitoyl-CoA + NADPH + O2 + H+ -> palmitoleoyl-CoA + NADP+ + H2O; Bos taurus [Chung 2007]
- palmitoyl-CoA + NADPH + O2 -> ?; Mycolicibacterium phlei [Fulco 1964]
- palmitoyl-CoA + NADPH + O2 -> palmitoleoyl-CoA + NADP+ + H2O (Angus and American Wagyu steers, corn-fed steers for 8 mo (short-fed) or 16 mo (long-fed), and hay-fed steers fed for 12 mo (short-fed) and 20 mo (long-fed)); Bos taurus [Chung 2007]
- stearate + AH2 + O2 -> oleate + A + 2 H2O; Psychrobacter urativorans, Mortierella alpina, Mortierella alpina CBS 528.72 / ATCC 32222, Picea glauca, Cyprinus carpio, Cyprinus carpio L. [Foot 1983, MacKenzie 2002, Marillia 2002, Macartney 1996]
- stearate + AH2 + O2 -> oleate + A + 2 H2O (maximum activity); Rattus norvegicus [Jeffcoat 1977b]
- stearate + reduced acceptor + O2 -> oleate + acceptor + H2O; Mus musculus, Gallus gallus [Miyazaki 2003, Shang 2005]
- stearate + reduced acceptor + O2 -> oleate + acceptor + H2O (isozyme Sls-FL1, preferred substrate; product: Z-isomer, both isozymes); Spodoptera littoralis [Rodriguez 2004]
- stearic acid + AH2 + O2 -> oleic acid + A + H2O; Homo sapiens [Scaglia 2005b]
- stearic acid + AH2 + O2 -> oleic acid + A + H2O (the enzyme shows a preference for C18 saturated fatty acids); Bombus lucorum [Matouskova 2008]
- stearic acid + reduced acceptor + O2 -> oleic acid + acceptor + H2O; Pseudoalteromonas sp., Pseudoalteromonas sp. MLY15 [Li 2009c]
- stearoyl-acyl-carrier protein + AH2 + O2 -> oleoyl-acyl-carrier protein + A + H2O; Arabidopsis sp. [Kachroo 2001]
- stearoyl-acyl-carrier protein + AH2 + O2 insertion of a cis double bond between the 9 and 10 position, essential step in fatty acid biosynthesis; products: oleoyl-acyl-carrier protein + A + H2O; Spinacia oleracea [Yang 1999]
- stearoyl-CoA + AH2 + H+ + O2 -> oleoyl-CoA + A + H2O; Homo sapiens, Rattus norvegicus [Dobrzyn 2008b]
- stearoyl-CoA + AH2 + O2 -> oleoyl-CoA + A + H2O; Neurospora crassa, Cyprinus carpio, Cyprinus carpio L., Arabidopsis sp., Homo sapiens, Mus musculus, Rattus norvegicus, Mus musculus C57/BL6J [Baker 1971, Trueman 2000, Kachroo 2001, Wang 2005, Biddinger 2006, Gutierrez-Juarez 2006, Petersson 2008, Kotronen 2009]
- stearoyl-CoA + AH2 + O2 -> oleoyl-CoA + A + H2O (activity measured via the generation of tritium enriched water from the substrate 9,10-3H-steaoryl-CoA); Rattus norvegicus [Mainieri 2006]
- stearoyl-CoA + ferrocytochrome b5 + H+ + O2 -> oleoyl-CoA + ferricytochrome b5 + H2O; Bos taurus [Soyeurt 2008]
- stearoyl-CoA + ferrocytochrome b5 + O2 + H+ -> ?; Rattus norvegicus [Nagi 1983]
- stearoyl-CoA + ferrocytochrome b5 + O2 + H+ -> oleoyl-CoA + ferricytochrome b5 + H2O; Mus musculus, Homo sapiens, Bos taurus, Mesocricetus auratus [Dobrzyn 2008a, Mar-Heyming 2008, Zhao 2007, Stefan 2008, Pavan 2007, Christianson 2008, Yee 2008, Wang 2008, Paillard 2008, Melhus 2008]
- stearoyl-CoA + ferrocytochrome b5 + O2 + H+ -> oleoyl-CoA + ferricytochrome b5 + H2O (DesA3 expressed as a fusion with either a C-terminal His6 or c-myc tag has consistently higher activity and stability than native DesA3 having the native C-terminal sequence of LAA); Mycobacterium tuberculosis, Mycobacterium tuberculosis H37Rv [Chang 2008]
- stearoyl-CoA + ferrocytochrome b5 + O2 -> oleoyl-CoA + ferricytochrome b5 + H2O; Mus musculus, Rattus norvegicus [Paton 2009, Soulard 2008]
- stearoyl-CoA + NAD(P)H + O2 -> oleoyl-CoA + NAD(P)+ + H2O; Fusarium oxysporum [Wilson 1978]
- stearoyl-CoA + NAD(P)H + O2 -> oleoyl-CoA + NAD(P)+ + H2O (fatty acid desaturation); Rattus norvegicus [Oshino 1971]
- stearoyl-CoA + NADH + H+ + O2 -> oleoyl-CoA + NAD+ + H2O; Mus musculus, Rattus norvegicus, Homo sapiens, Sus scrofa [Paton 2009, Soulard 2008, Macdonald 2009, Flowers 2009, Koltun 2009a, Uto 2009a, Uto 2009b, Uto 2010, Issandou 2009, Li 2009b, Reh 2008]
- stearoyl-CoA + NADH + H+ + O2 -> oleoyl-CoA + NAD+ + H2O (45% conversion); Homo sapiens [Dillon 2008]
- stearoyl-CoA + NADH + H+ + O2 -> oleoyl-CoA + NAD+ + H2O (main substrate); Homo sapiens [Lausada 2009]
- stearoyl-CoA + NADH + O2 -> oleoyl-CoA + NAD+ + H2O; Gallus gallus, Rattus norvegicus, Rattus norvegicus Long-Evans, Sus scrofa, Bos taurus, Mus musculus [Joshi 1981, Jones 1981, Strittmatter 1978, Sreekrishna 1980, Scott 1979, Prasad 1979, Ghesquier 1983, McDonald 1973, Awad 2004b, Biddinger 2005, Man 2006, Uto 2009b]
- stearoyl-CoA + NADH + O2 -> oleoyl-CoA + NAD+ + H2O (Scd-/- and wild-type mice are fed with 20% high fat diets, fat-free basal mix is supplemented with 20% by weight of tristearin or triolein and 1% by weight corn oil); Mus musculus [Sampath 2007]
- stearoyl-CoA + NADH + O2 -> oleoyl-CoA + NAD+ + H2O (high activity); Lentinula edodes [Sakai 2003]
- stearoyl-CoA + NADH + O2 -> oleoyl-CoA + NAD+ + H2O (maximal activity); Rattus norvegicus [Jeffcoat 1977a]
- stearoyl-CoA + NADH + O2 -> oleoyl-CoA + NAD+ + H2O (preferred substrate for SCD1); Mus musculus [Miyazaki 2001]
- stearoyl-CoA + NADH + O2 -> oleoyl-CoA + NAD+ + H2O (terminal component in the enzyme system); Rattus norvegicus, Rattus norvegicus Long-Evans [Strittmatter 1974]
- stearoyl-CoA + NADPH + H+ + O2 -> oleoyl-CoA + NADP+ + H2O; Mus musculus, Bos taurus, Plasmodium falciparum [Paton 2009, Soyeurt 2008, Gratraud 2009]
- stearoyl-CoA + NADPH + O2 -> oleoyl-CoA + NADP+ + H2O; Mycolicibacterium phlei, Bos taurus [Fulco 1964, McDonald 1973]
- trans-2-hexadecenoyl-CoA + ferrocytochrome b5 + O2 + H+ -> ?; Rattus norvegicus [Nagi 1983]

Cofactors:
- phospholipid is required; Rattus norvegicus [Strittmatter 1974]
- requires some other form of reduced cofactor than a reduced nicotinamide nucleotide, no special cofactor requirement; Psychrobacter urativorans [Foot 1983]
- ascorbate; Rattus norvegicus, Gallus gallus [Oshino 1971, Sreekrishna 1980]
- cytochrome b5; Gallus gallus, Rattus norvegicus, Cyprinus carpio, Mus musculus, Bos taurus, Plasmodium falciparum, Homo sapiens, Tigriopus kingsejongensis [Prasad 1979, Trueman 2000, Paton 2009, Soulard 2008, Soyeurt 2008, Gratraud 2009, Lausada 2009, Nagi 1983, Aardema 2017, Sun 2015, Iwai 2016, Jung 2016, Yang 2017, Lyn 2014, Chen 2016, ALJohani 2017]
- cytochrome b5 (a redox-active co-substrate reducing molecular oxygen to water. Ferrocytochrome b5 is regenerated by reduction of ferricytochrome b5 through cyt. b5 reductase using NADPH as electron donor); Mus musculus, Homo sapiens [Koeberle 2016]
- cytochrome b5 (dependent); Sus scrofa [Ghesquier 1983]
- cytochrome b5 (fusion, C-terminal); Mortierella alpina [MacKenzie 2002]
- cytochrome b5 (hemoprotein); Gallus gallus [Joshi 1981]
- cytochrome b5 (no evidence for); Picea glauca [Marillia 2002]
- cytochrome b5 (not substituent for ferredoxin); Helianthus annuus [Griffiths 1998]
- cytochrome b5 (regenerates the di-iron center); Mus musculus [Bai 2015]
- cytochrome b5 (required); Rattus norvegicus [Oshino 1971, Strittmatter 1974, Jeffcoat 1977a, Prasad 1979]
- FAD (required); Mycolicibacterium phlei [Fulco 1964]
- ferrocytochrome b5; Mus musculus, Homo sapiens, Bos taurus, Mycobacterium tuberculosis, Rattus norvegicus [Dobrzyn 2008a, Mar-Heyming 2008, Zhao 2007, Xin 2008, Stefan 2008, Pavan 2007, Chang 2008, Christianson 2008, Yee 2008, Liu 2007, Toyama 2007, Lengi 2007, Paillard 2008, Goren 2008, Stamatikos 2013, Nashed 2012]
- ferrocytochrome b5 (dependent on, the enzyme also requires the presence of NADH-cytochrome b5 reductase); Mesocricetus auratus [Wang 2008]
- flavin (flavin-containing NADH-cytochrome b5 reductase (EC 1.6.2.2.)); Rattus norvegicus [Jeffcoat 1977b]
- FMN (required, almost as active as FAD); Mycolicibacterium phlei [Fulco 1964]
- heme (b-type, nonheme iron-sulfur component); Fusarium oxysporum [Wilson 1978]
- heme (heme-containing cytochrome b5); Rattus norvegicus [Jeffcoat 1977b]
- heme (non-heme iron-containing); Helianthus annuus [Griffiths 1998]
- NAD+ (supports desaturation); Bos taurus [McDonald 1973]
- NADH; Rattus norvegicus, Gallus gallus, Fusarium oxysporum, Sus scrofa, Cyprinus carpio, Picea glauca, Mus musculus, Homo sapiens [Oshino 1971, Joshi 1981, Jones 1981, Strittmatter 1978, Wilson 1978, Sreekrishna 1980, Scott 1979, Jeffcoat 1977a, Jeffcoat 1977b, Prasad 1979, Ghesquier 1983, Trueman 2000, Marillia 2002, Macartney 1996, Miyazaki 2001, Awad 2004b, Paton 2009, Soulard 2008, Dillon 2008, Macdonald 2009, Flowers 2009, Koltun 2009a, Uto 2009a, Uto 2010, Petersson 2008]
- NADH; further papers [Kotronen 2009, Issandou 2009, Dobrzyn 2008b, Li 2009b, Lausada 2009, Reh 2008]
- NADH (dependent); Rattus norvegicus [Strittmatter 1974]
- NADH (dependent on); Rattus norvegicus [Nagi 1983]
- NADH (preferred electron donor); Bos taurus [McDonald 1973]
- NADP+ (supports desaturation); Bos taurus [McDonald 1973]
- NADPH; Rattus norvegicus, Bos taurus, Helianthus annuus, Spinacia oleracea, Mus musculus [Oshino 1971, McDonald 1973, Griffiths 1998, Yang 1999, Chung 2007, Paton 2009, Soyeurt 2008]
- NADPH (SCD is mainly dependent on NADPH, no oleic acid is produced in the absence of NADPH); Plasmodium falciparum [Gratraud 2009]
- NADPH (absolute requirement, preferred); Fusarium oxysporum [Wilson 1978]
- NADPH (specifically required, seems not to be directly involved in the desaturation reaction but serves to keep another cofactor in the reduced state, maybe FADH); Mycolicibacterium phlei [Fulco 1964]

References:
[Fulco 1964] Fulco, A.J.; Bloch, K. Cofactor requirements for the formation of DELTA9-unsaturated fatty acids in Mycobacterium phlei (1964), J. Biol. Chem., 239, 993-997.
[Oshino 1971] Oshino, N.; Imai, Y.; Sato, R. A function of cytochrome b5 in fatty acid desaturation by rat liver microsomes (1971), J. Biochem., 69, 155-167.
[Strittmatter 1974] Strittmatter, P.; Spatz, L.; Corcoran, D.; Rogers, M.J.; Setlow, B.; Redline, R. Purification and properties of rat liver microsomal stearyl coenzyme A desaturase (1974), Proc. Natl. Acad. Sci. USA, 71, 4565-4569.
[Joshi 1981] Joshi, V.C.; Prasad, M.R.; Sreekrishna, K. Terminal enzyme of stearoyl-CoA desaturation from chicken liver (1981), Methods Enzymol., 71, 252-258.
[Jones 1981] Jones, D.P.; Gaylor, J.L. A non-substrate-binding protein that stimulates microsomal stearyl-CoA desaturase (1981), Methods Enzymol., 71, 258-263.
[Strittmatter 1978] Strittmatter, P.; Enoch, H.G. Purification of stearyl-CoA desaturase from liver (1978), Methods Enzymol., 52, 188-193.
[Foot 1983] Foot, M.; Jeffcoat, R.; Russell, N. Some properties, including the substrate in vivo, of the DELTA9-desaturase in Micrococcus cryophilus (1983), Biochem. J., 209, 345-353.
[Wilson 1978] Wilson, A.C.; Miller, R.W. Growth temperature-dependent stearoyl coenzyme A desaturase activity of Fusarium oxysporum microsomes (1978), Can. J. Biochem., 56, 1109-1114.
[Baker 1971] Baker, N.; Lynen, F. Factors involved in fatty acyl CoA desaturation by fungal microsomes. The relative roles of acyl CoA and phospholipids as substrates (1971), Eur. J. Biochem., 19, 200-210.
[Sreekrishna 1980] Sreekrishna, K.; Joshi, V.C. Inhibition of the microsomal stearoyl coenyme A desaturation by divalent copper and its chelates (1980), Biochim. Biophys. Acta, 619, 267-273.
[Scott 1979] Scott, W.; Foote, J.L. The inhibition of stearoyl-coenzyme A desaturase by phenyllactate and phenylpyruvate (1979), Biochim. Biophys. Acta, 573, 197-200.
[Jeffcoat 1977a] Jeffcoat, R.; Brawn, P.R.; Safford, R.; James, A.T. Properties of rat liver microsomal stearoyl-coenzyme A desaturase (1977), Biochem. J., 161, 431-437.
[Russell 1978] Russell, N.J. The positional specificity of a desaturase in the psychrophilic bacterium Micrococcus cryophilus (ATCC 15174) (1978), Biochim. Biophys. Acta, 531, 179-186.
[Jeffcoat 1977b] Jeffcoat, R. The physiological role and control of mammalian fatty acyl-coenzyme A desaturases (1977), Biochem. Soc. Trans., 5, 811-818.
[Prasad 1979] Prasad, M.R.; Joshi, V.C. Purification and properties of hen liver microsomal terminal enzyme involved in stearoyl coenzyme A desaturation and its quantitation in neonatal chicks (1979), J. Biol. Chem., 254, 6362-6369.
[Ghesquier 1983] Ghesquier, D.; Carreau, J.P.; Robert, J.C.; Abastado, M.; Cheret, A.M.; Lewin, M.J.M. Cytochrome b5-dependent DELTA9 desaturation of fatty acids in gastric microsomes (1983), Biochim. Biophys. Acta, 751, 349-354.
[McDonald 1973] McDonald, T.M.; Kinsella, J.E. Stearyl-CoA desaturase of bovine mammary microsomes (1973), Arch. Biochem. Biophys., 156, 223-231.
[Trueman 2000] Trueman, R.J.; Tiku, P.E.; Caddick, M.X.; Cossins, A.R. Thermal thresholds of lipid restructuring and DELTA9-desaturase expression in the liver of carp (Cyprinus carpio L.) (2000), J. Exp. Biol., 203, 641-650.
[Griffiths 1998] Griffiths, G.; Griffiths, W.T.; Stobart, A.K. DELTA-9 desaturase activity in developing cotyledons of sunflower (Helianthus annuus. L) (1998), Phytochemistry, 48, 261-267.
[MacKenzie 2002] MacKenzie, D.A.; Carter, A.T.; Wongwathanarat, P.; Eagles, J.; Salt, J.; Archer, D.B. A third fatty acid DELTA9-desaturase from Mortierella alpina with a different substrate specificity to ole1p and ole2p (2002), Microbiology, 148, 1725-1735.
[Marillia 2002] Marillia, E.F.; Giblin, E.M.; Covello, P.S.; Taylor, D.C. A desaturase-like protein from white spruce is a DELTA9 desaturase (2002), FEBS Lett., 526, 49-52.
[Macartney 1996] Macartney, A.I.; Tiku, P.E.; Cossins, A.R. An isothermal induction of DELTA9-desaturase in cultured carp hepatocytes (1996), Biochim. Biophys. Acta, 1302, 207-216.
[Yang 1999] Yang, Y.S.; Broadwater, J.A.; Pulver, S.C.; Fox, B.G.; Solomon, E.I. Circular dichroism and magnetic circular dichroism studies of the reduced binuclear non-heme iron site of stearoyl-ACP DELTA9-desaturase: substrate binding and comparison to ribonucleotide reductase (1999), J. Am. Chem. Soc., 121, 2770-2783.
[Miyazaki 2001] Miyazaki, M.; Kim, H.J.; Man, W.C.; Ntambi, J.M. Oleoyl-CoA is the major de novo product of stearoyl-CoA desaturase 1 gene isoform and substrate for the biosynthesis of the Harderian gland 1-alkyl-2,3-diacylglycerol (2001), J. Biol. Chem., 276, 39455-39461.
[Kachroo 2001] Kachroo, P.; Shanklin, J.; Shah, J.; Whittle, E.J.; Klessig, D.F. A fatty acid desaturase modulates the activation of defense signaling pathways in plants (2001), Proc. Natl. Acad. Sci. USA, 98, 9448-9453.
[Sakai 2003] Sakai, H.; Kajiwara, S. A stearoyl-CoA-specific Delta 9 fatty acid desaturase from the basidiomycete Lentinula edodes (2003), Biosci. Biotechnol. Biochem., 67, 2431-2437.
[Rodriguez 2004] Rodriguez, S.; Hao, G.; Liu, W.; Pina, B.; Rooney, A.P.; Camps, F.; Roelofs, W.L.; Fabrias, G. Expression and evolution of DELTA9 and DELTA11 desaturase genes in the moth Spodoptera littoralis (2004), Insect Biochem. Mol. Biol., 34, 1315-1328.
[Awad 2004a] Awad, A.C.; Shin, H.S.; Romsos, D.R.; Gray, J.I. Direct desaturation of free myristic acid by hen liver microsomal DELTA9-desaturase without prior activation to myristoyl-CoA derivative (2004), J. Agric. Food Chem., 52, 3194-3201.
[Awad 2004b] Awad, A.C.; Shin, H.S.; Romsos, D.R.; Gray, J.I. Desaturation of myristoyl-CoA to myristoleoyl-CoA by hen liver microsomal DELTA9-desaturase (2004), J. Agric. Food Chem., 52, 4234-4239.
[Miyazaki 2003] Miyazaki, M.; Jacobson, M.J.; Man, W.C.; Cohen, P.; Asilmaz, E.; Friedman, J.M.; Ntambi, J.M. Identification and characterization of murine SCD4, a novel heart-specific stearoyl-CoA desaturase isoform regulated by leptin and dietary factors (2003), J. Biol. Chem., 278, 33904-33911.
[Wang 2005] Wang, J.; Yu, L.; Schmidt, R.E.; Su, C.; Huang, X.; Gould, K.; Cao, G. Characterization of HSCD5, a novel human stearoyl-CoA desaturase unique to primates (2005), Biochem. Biophys. Res. Commun., 332, 735-742.
[Scaglia 2005a] Scaglia, N.; Caviglia, J.M.; Igal, R.A. High stearoyl-CoA desaturase protein and activity levels in simian virus 40 transformed-human lung fibroblasts (2005), Biochim. Biophys. Acta, 1687, 141-151.
[Biddinger 2005] Biddinger, S.B.; Almind, K.; Miyazaki, M.; Kokkotou, E.; Ntambi, J.M.; Kahn, C.R. Effects of diet and genetic background on sterol regulatory element-binding protein-1c, stearoyl-CoA desaturase 1, and the development of the metabolic syndrome (2005), Diabetes, 54, 1314-1323.
[Biddinger 2006] Biddinger, S.B.; Miyazaki, M.; Boucher, J.; Ntambi, J.M.; Kahn, C.R. Leptin suppresses stearoyl-CoA desaturase 1 by mechanisms independent of insulin and sterol regulatory element-binding protein-1c (2006), Diabetes, 55, 2032-2041.
[Mainieri 2006] Mainieri, D.; Summermatter, S.; Seydoux, J.; Montani, J.P.; Rusconi, S.; Russell, A.P.; Boss, O.; Buchala, A.J.; Dulloo, A.G. A role for skeletal muscle stearoyl-CoA desaturase 1 in control of thermogenesis (2006), FASEB J., 20, 1751-1753.
[Archibeque 2005] Archibeque, S.L.; Lunt, D.K.; Gilbert, C.D.; Tume, R.K.; Smith, S.B. Fatty acid indices of stearoyl-CoA desaturase do not reflect actual stearoyl-CoA desaturase enzyme activities in adipose tissues of beef steers finished with corn-, flaxseed-, or sorghum-based diets (2005), J. Anim. Sci., 83, 1153-1166.
[Chung 2007] Chung, K.Y.; Lunt, D.K.; Kawachi, H.; Yano, H.; Smith, S.B. Lipogenesis and stearoyl-CoA desaturase gene expression and enzyme activity in adipose tissue of short- and long-fed Angus and Wagyu steers fed corn- or hay-based diets (2007), J. Anim. Sci., 85, 380-387.
[Scaglia 2005b] Scaglia, N.; Igal, R.A. Stearoyl-CoA desaturase is involved in the control of proliferation, anchorage-independent growth, and survival in human transformed cells (2005), J. Biol. Chem., 280, 25339-25349.
[Man 2006] Man, W.C.; Miyazaki, M.; Chu, K.; Ntambi, J.M. Membrane topology of mouse stearoyl-CoA desaturase 1 (2006), J. Biol. Chem., 281, 1251-1260.
[Sampath 2007] Sampath, H.; Miyazaki, M.; Dobrzyn, A.; Ntambi, J.M. Stearoyl-CoA desaturase-1 mediates the pro-lipogenic effects of dietary saturated fat (2007), J. Biol. Chem., 282, 2483-2493.
[Gutierrez-Juarez 2006] Gutierrez-Juarez, R.; Pocai, A.; Mulas, C.; Ono, H.; Bhanot, S.; Monia, B.P.; Rossetti, L. Critical role of stearoyl-CoA desaturase-1 (SCD1) in the onset of diet-induced hepatic insulin resistance (2006), J. Clin. Invest., 116, 1686-1695.
[Shang 2005] Shang, X.G.; Wang, F.L.; Li, D.F.; Yin, J.D.; Li, X.J.; Yi, G.F. Effect of dietary conjugated linoleic acid on the fatty acid composition of egg yolk, plasma and liver as well as hepatic stearoyl-coenzyme A desaturase activity and gene expression in laying hens (2005), Poult. Sci., 84, 1886-1892.
[Dobrzyn 2008a] Dobrzyn, P.; Sampath, H.; Dobrzyn, A.; Miyazaki, M.; Ntambi, J.M. Loss of stearoyl-CoA desaturase 1 inhibits fatty acid oxidation and increases glucose utilization in the heart (2008), Am. J. Physiol. Endocrinol. Metab., 294, E357-E364.
[Mar-Heyming 2008] Mar-Heyming, R.; Miyazaki, M.; Weissglas-Volkov, D.; Kolaitis, N.A.; Sadaat, N.; Plaisier, C.; Pajukanta, P.; Cantor, R.M.; de Bruin, T.W.; Ntambi, J.M.; Lusis, A.J. Association of stearoyl-CoA desaturase 1 activity with familial combined hyperlipidemia (2008), Arterioscler. Thromb. Vasc. Biol., 28, 1193-1199.
[Zhao 2007] Zhao, H.; Serby, M.D.; Smith, H.T.; Cao, N.; Suhar, T.S.; Surowy, T.K.; Camp, H.S.; Collins, C.A.; Sham, H.L.; Liu, G. Discovery of 1-(4-phenoxypiperidin-1-yl)-2-arylaminoethanone stearoyl-CoA desaturase 1 inhibitors (2007), Bioorg. Med. Chem. Lett., 17, 3388-3391.
[Xin 2008] Xin, Z.; Zhao, H.; Serby, M.D.; Liu, B.; Liu, M.; Szczepankiewicz, B.G.; Nelson, L.T.; Smith, H.T.; Suhar, T.S.; Janis, R.S.; Cao, N.; Camp, H.S.; Collins, C.A.; Sham, H.L.; Surowy, T.K.; Liu, G. Discovery of piperidine-aryl urea-based stearoyl-CoA desaturase 1 inhibitors (2008), Bioorg. Med. Chem. Lett., 18, 4298-4302.
[Stefan 2008] Stefan, N.; Peter, A.; Cegan, A.; Staiger, H.; Machann, J.; Schick, F.; Claussen, C.D.; Fritsche, A.; Haering, H.U.; Schleicher, E. Low hepatic stearoyl-CoA desaturase 1 activity is associated with fatty liver and insulin resistance in obese humans (2008), Diabetologia, 51, 648-656.
[Pavan 2007] Pavan, E.; Duckett, S.K. Corn oil supplementation to steers grazing endophyte-free tall fescue. II. Effects on longissimus muscle and subcutaneous adipose fatty acid composition and stearoyl-CoA desaturase activity and expression (2007), J. Anim. Sci., 85, 1731-1740.
[Chang 2008] Chang, Y.; Wesenberg, G.; Bingman, C.A.; Fox, B.G. In vivo inactivation of mycobacterial integral membrane stearoyl-CoA desaturase DesA3 by a C-terminal specific degradation process (2008), J. Bacteriol., 190, 6686-6696.
[Christianson 2008] Christianson, J.L.; Nicoloro, S.; Straubhaar, J.; Czech, M.P. Stearoyl-CoA desaturase 2 is required for peroxisome proliferator-activated receptor gamma expression and adipogenesis in cultured 3T3-L1 cells (2008), J. Biol. Chem., 283, 2906-2916.
[Yee 2008] Yee, J.K.; Mao, C.S.; Hummel, H.S.; Lim, S.; Sugano, S.; Rehan, V.K.; Xiao, G.; Lee, W.N. Compartmentalization of stearoyl-CoA desaturase enzyme-1 activity in HepG2 cells (2008), J. Lipid Res., 49, 2124-2134.
[Liu 2007] Liu, G.; Lynch, J.K.; Freeman, J.; Liu, B.; Xin, Z.; Zhao, H.; Serby, M.D.; Kym, P.R.; Suhar, T.S.; Smith, H.T.; Cao, N.; Yang, R.; Janis, R.S.; Krauser, J.A.; Cepa, S.P.; Beno, D.W.; Sham, H.L.; Collins, C.A.; Surowy, T.K.; Camp, H.S. Discovery of potent, selective, orally bioavailable stearoyl-CoA desaturase 1 inhibitors (2007), J. Med. Chem., 50, 3086-3100.
[Toyama 2007] Toyama, T.; Kudo, N.; Mitsumoto, A.; Hibino, Y.; Tsuda, T.; Kawashima, Y. Stearoyl-CoA desaturase activity is elevated by the suppression of its degradation by clofibric acid in the liver of rats (2007), J. Pharmacol. Sci., 103, 383-390.
[Lengi 2007] Lengi, A.J.; Corl, B.A. Identification and characterization of a novel bovine stearoyl-CoA desaturase isoform with homology to human SCD5 (2007), Lipids, 42, 499-508.
[Wang 2008] Wang, J.; Yu, L.; Wang, H.; Gao, Y.; Schrementi, J.P.; Porter, R.K.; Yurek, D.A.; Kuo, M.; Suen, C.S.; Cao, G.; Bean, J.S.; Kauffman, R.F.; Qian, Y. Identification and characterization of hamster stearoyl-CoA desaturase isoforms (2008), Lipids, 43, 197-205.
[Paillard 2008] Paillard, F.; Catheline, D.; Duff, F.L.; Bouriel, M.; Deugnier, Y.; Pouchard, M.; Daubert, J.C.; Legrand, P. Plasma palmitoleic acid, a product of stearoyl-coA desaturase activity, is an independent marker of triglyceridemia and abdominal adiposity (2008), Nutr. Metab. Cardiovasc. Dis., 18, 436-440.
[Melhus 2008] Melhus, H.; Riserus, U.; Warensjoe, E.; Wernroth, L.; Jensevik, K.; Berglund, L.; Vessby, B.; Michaelsson, K. A high activity index of stearoyl-CoA desaturase is associated with increased risk of fracture in men (2008), Osteoporos. Int., 19, 929-934.
[Goren 2008] Goren, M.A.; Fox, B.G. Wheat germ cell-free translation, purification, and assembly of a functional human stearoyl-CoA desaturase complex (2008), Protein Expr. Purif., 62, 171-178.
[Paton 2009] Paton, C.M.; Ntambi, J.M. Biochemical and physiological function of stearoyl-CoA desaturase (2009), Am. J. Physiol. Endocrinol. Metab., 297, E28-E37.
[Soulard 2008] Soulard, P.; McLaughlin, M.; Stevens, J.; Connolly, B.; Coli, R.; Wang, L.; Moore, J.; Kuo, M.S.; LaMarr, W.A.; Ozbal, C.C.; Bhat, B.G. Development of a high-throughput screening assay for stearoyl-CoA desaturase using rat liver microsomes, deuterium labeled stearoyl-CoA and mass spectrometry (2008), Anal. Chim. Acta, 627, 105-111.
[Dillon 2008] Dillon, R.; Greig, M.J.; Bhat, B.G. Development of a novel LC/MS method to quantitate cellular stearoyl-CoA desaturase activity (2008), Anal. Chim. Acta, 627, 99-104.
[Macdonald 2009] Macdonald, M.L.; Bissada, N.; Vallance, B.A.; Hayden, M.R. Absence of stearoyl-CoA desaturase-1 does not promote DSS-induced acute colitis (2009), Biochim. Biophys. Acta, 1791, 1166-1172.
[Flowers 2009] Flowers, M.T.; Ntambi, J.M. Stearoyl-CoA desaturase and its relation to high-carbohydrate diets and obesity (2009), Biochim. Biophys. Acta, 1791, 85-91.
[Koltun 2009a] Koltun, D.O.; Parkhill, E.Q.; Vasilevich, N.I.; Glushkov, A.I.; Zilbershtein, T.M.; Ivanov, A.V.; Cole, A.G.; Henderson, I.; Zautke, N.A.; Brunn, S.A.; Mollova, N.; Leung, K.; Chisholm, J.W.; Zablocki, J. Novel, potent, selective, and metabolically stable stearoyl-CoA desaturase (SCD) inhibitors (2009), Bioorg. Med. Chem. Lett., 19, 2048-2052.
[Uto 2009a] Uto, Y.; Ogata, T.; Harada, J.; Kiyotsuka, Y.; Ueno, Y.; Miyazawa, Y.; Kurata, H.; Deguchi, T.; Watanabe, N.; Takagi, T.; Wakimoto, S.; Okuyama, R.; Abe, M.; Kurikawa, N.; Kawamura, S.; Yamato, M.; Osumi, J. Novel and potent inhibitors of stearoyl-CoA desaturase-1. Part I: Discovery of 3-(2-hydroxyethoxy)-4-methoxy-N-[5-(3-trifluoromethylbenzyl)thiazol-2-yl]benzamide (2009), Bioorg. Med. Chem. Lett., 19, 4151-4158.
[Uto 2009b] Uto, Y.; Ogata, T.; Kiyotsuka, Y.; Miyazawa, Y.; Ueno, Y.; Kurata, H.; Deguchi, T.; Yamada, M.; Watanabe, N.; Takagi, T.; Wakimoto, S.; Okuyama, R.; Konishi, M.; Kurikawa, N.; Kono, K.; Osumi, J. Novel and potent inhibitors of stearoyl-CoA desaturase-1. Part II: Identification of 4-ethylamino-3-(2-hydroxyethoxy)-N-[5-(3-trifluoromethylbenzyl)thiazol-2-yl]benzamide and its biological evaluation (2009), Bioorg. Med. Chem. Lett., 19, 4159-4166.
[Uto 2010] Uto, Y.; Ogata, T.; Kiyotsuka, Y.; Ueno, Y.; Miyazawa, Y.; Kurata, H.; Deguchi, T.; Watanabe, N.; Konishi, M.; Okuyama, R.; Kurikawa, N.; Takagi, T.; Wakimoto, S.; Ohsumi, J. Novel benzoylpiperidine-based stearoyl-CoA desaturase-1 inhibitors: Identification of 6-[4-(2-methylbenzoyl)piperidin-1-yl]pyridazine-3-carboxylic acid (2-hydroxy-2-pyridin-3-ylethyl)amide and its plasma triglyceride-lowering effects in Zucker fatty rats (2010), Bioorg. Med. Chem. Lett., 20, 341-345.
[Petersson 2008] Petersson, H.; Basu, S.; Cederholm, T.; Riserus, U. Serum fatty acid composition and indices of stearoyl-CoA desaturase activity are associated with systemic inflammation: Longitudinal analyses in middle-aged men (2008), Br. J. Nutr., 99, 1186-1189.
[Matouskova 2008] Matouskova, P.; Luxova, A.; Matouskova, J.; Jiros, P.; Svatos, A.; Valterova, I.; Pichova, I. A DELTA9 desaturase from Bombus lucorum males: investigation of the biosynthetic pathway of marking pheromones (2008), ChemBioChem, 9, 2534-2541.
[Kotronen 2009] Kotronen, A.; Seppaenen-Laakso, T.; Westerbacka, J.; Kiviluoto, T.; Arola, J.; Ruskeepaeae, A.L.; Oresic, M.; Yki-Jaervinen, H. Hepatic stearoyl-CoA desaturase (SCD)-1 activity and diacylglycerol but not ceramide concentrations are increased in the nonalcoholic human fatty liver (2009), Diabetes, 58, 203-208.
[Issandou 2009] Issandou, M.; Bouillot, A.; Brusq, J.M.; Forest, M.C.; Grillot, D.; Guillard, R.; Martin, S.; Michiels, C.; Sulpice, T.; Daugan, A. Pharmacological inhibition of stearoyl-CoA desaturase 1 improves insulin sensitivity in insulin-resistant rat models (2009), Eur. J. Pharmacol., 618, 28-36.
[Dobrzyn 2008b] Dobrzyn, A.; Dobrzyn, P. Inhibition of stearoyI-CoA desaturase by cyclic amine derivatives (2008), Expert Opin. Ther. Pat., 18, 457-460.
[Li 2009b] Li, Z.Z.; Berk, M.; McIntyre, T.M.; Feldstein, A.E. Hepatic lipid partitioning and liver damage in nonalcoholic fatty liver disease: role of stearoyl-CoA desaturase (2009), J. Biol. Chem., 284, 5637-5644.
[Soyeurt 2008] Soyeurt, H.; Dehareng, F.; Mayeres, P.; Bertozzi, C.; Gengler, N. Variation of DELTA9-desaturase activity in dairy cattle (2008), J. Dairy Sci., 91, 3211-3224.
[Li 2009c] Li, Y.; Xu, X.; Dietrich, M.; Urlacher, V.; Schmid, R.; Ouyang, P.; He, B. Identification and functional expression of a DELTA9 fatty acid desaturase from the marine bacterium Pseudoalteromonas sp. MLY15 (2009), J. Mol. Catal. B, 56, 96-101.
[Gratraud 2009] Gratraud, P.; Huws, E.; Falkard, B.; Adjalley, S.; Fidock, D.A.; Berry, L.; Jacobs, W.R.; Baird, M.S.; Vial, H.; Kremer, L. Oleic acid biosynthesis in Plasmodium falciparum: Characterization of the stearoyl-CoA desaturase and investigation as a potential therapeutic target (2009), PLoS ONE, 4, e6889.
[Lausada 2009] Lausada, N.; de Gomez Dumm, I.N.; Raimondi, J.C.; de Alaniz, M.J. Effect of cyclosporine and sirolimus on fatty acid desaturase activities in cultured HEPG2 cells (2009), Transplant. Proc., 41, 1865-1870.
[Reh 2008] Reh, R.; Ozols, J.; Clement, B. Involvement of stearoyl-CoA desaturase in the reduction of amidoxime prodrugs (2008), Xenobiotica, 38, 1177-1190.
[Tremblay 2010] Tremblay, A.E.; Tan, N.; Whittle, E.; Hodgson, D.J.; Dawson, B.; Buist, P.H.; Shanklin, J. Stereochemistry of 10-sulfoxidation catalyzed by a soluble Delta9 desaturase (2010), Org. Biomol. Chem., 8, 1322-1328.
[Stamatikos 2013] Stamatikos, A.D.; Paton, C.M. Role of stearoyl-CoA desaturase-1 in skeletal muscle function and metabolism (2013), Am. J. Physiol. Endocrinol. Metab., 305, E767-E775.
[Nashed 2012] Nashed, M.; Chisholm, J.W.; Igal, R.A. Stearoyl-CoA desaturase activity modulates the activation of epidermal growth factor receptor in human lung cancer cells (2012), Exp. Biol. Med. (Maywood), 237, 1007-1017.
[Nagi 1983] Nagi, M.; Cook, L.; Prasad, M.R.; Cinti, D.L. Site of participation of cytochrome b5 in hepatic microsomal fatty acid chain elongation. Electron input in the first reduction step (1983), J. Biol. Chem., 258, 14823-14828.
[Koeberle 2016] Koeberle, A.; Loeser, K.; Thuermer, M. Stearoyl-CoA desaturase-1 and adaptive stress signaling (2016), Biochim. Biophys. Acta, 1861, 1719-1726 .
[Aardema 2017] Aardema, H.; van Tol, H.T.A.; Wubbolts, R.W.; Brouwers, J.F.H.M.; Gadella, B.M.; Roelen, B.A.J. Stearoyl-CoA desaturase activity in bovine cumulus cells protects the oocyte against saturated fatty acid stress (2017), Biol. Reprod., 96, 982-992 .
[Sun 2015] Sun, S.; Zhang, Z.; Pokrovskaia, N.; Chowdhury, S.; Jia, Q.; Chang, E.; Khakh, K.; Kwan, R.; McLaren, D.G.; Radomski, C.C.; Ratkay, L.G.; Fu, J.; Dales, N.A.; Winther, M.D. Discovery of triazolone derivatives as novel, potent stearoyl-CoA desaturase-1 (SCD1) inhibitors (2015), Bioorg. Med. Chem., 23, 455-465 .
[Iwai 2016] Iwai, T.; Kume, S.; Chin-Kanasaki, M.; Kuwagata, S.; Araki, H.; Takeda, N.; Sugaya, T.; Uzu, T.; Maegawa, H.; Araki, S.I. Stearoyl-CoA desaturase-1 protects cells against lipotoxicity-mediated apoptosis in proximal tubular cells (2016), Int. J. Mol. Sci., 17, E1868 .
[Jung 2016] Jung, W.; Kim, E.J.; Han, S.J.; Choi, H.G.; Kim, S. Characterization of stearoyl-CoA desaturases from a psychrophilic antarctic copepod, Tigriopus kingsejongensis (2016), Mar. Biotechnol., 18, 564-574 .
[Yang 2017] Yang, C.; Lim, W.; Bazer, F.W.; Song, G. Oleic acid stimulation of motility of human extravillous trophoblast cells is mediated by stearoyl-CoA desaturase-1 activity (2017), Mol. Hum. Reprod., 23, 755-770 .
[Bai 2015] Bai, Y.; McCoy, J.G.; Levin, E.J.; Sobrado, P.; Rajashankar, K.R.; Fox, B.G.; Zhou, M. X-ray structure of a mammalian stearoyl-CoA desaturase (2015), Nature, 524, 252-256 .
[Lyn 2014] Lyn, R.K.; Singaravelu, R.; Kargman, S.; OHara, S.; Chan, H.; Oballa, R.; Huang, Z.; Jones, D.M.; Ridsdale, A.; Russell, R.S.; Partridge, A.W.; Pezacki, J.P. Stearoyl-CoA desaturase inhibition blocks formation of hepatitis C virus-induced specialized membranes (2014), Sci. Rep., 4, 4549 .
[Chen 2016] Chen, L.; Ren, J.; Yang, L.; Li, Y.; Fu, J.; Li, Y.; Tian, Y.; Qiu, F.; Liu, Z.; Qiu, Y. Stearoyl-CoA desaturase-1 mediated cell apoptosis in colorectal cancer by promoting ceramide synthesis (2016), Sci. Rep., 6, 19665 .
[ALJohani 2017] ALJohani, A.M.; Syed, D.N.; Ntambi, J.M. Insights into stearoyl-CoA desaturase-1 regulation of systemic metabolism (2017), Trends Endocrinol. Metab., 28, 831-842 .